thymoquinone
Mus musculus, Comparative Toxicogenomics Database, MeSH C003466

Thymoquinone results in decreased expression of protein:
- Birc5, Ccnd1, Ceacam20, Il6, Vegfa (PMID 34605108)
- Cdh2, Ctnnb1, Vim (PMID 32112862)

Thymoquinone results in increased expression of mRNA:
- Cxcr4, Met, Rorc, Stat6 (PMID 31812774)
- Mir125a (PMID 34605108)

Thymoquinone results in decreased phosphorylation of protein:
- Jak2, Src, Stat3 (PMID 34605108)

Thymoquinone results in increased activity of protein:
- Casp3, Casp9 (PMID 34605108)

Thymoquinone results in decreased expression of mRNA:
- Il6ra (PMID 34605108)

Interactions in context:
- thymoquinone inhibits the reaction [Ethanol results in increased expression of ACTA2 protein] (PMID 27688165)
- thymoquinone inhibits the reaction [Paraquat results in increased expression of ACTA2 mRNA] (PMID 27375216)
- thymoquinone inhibits the reaction [Thioacetamide results in increased expression of ACTA2 mRNA] (PMID 31935363)
- thymoquinone inhibits the reaction [Thioacetamide results in increased expression of ACTA2 protein] (PMID 31935363)
- thymoquinone inhibits the reaction [Benzo(a)pyrene results in increased activity of ADA protein] (PMID 36193556)
- thymoquinone inhibits the reaction [Benzo(a)pyrene results in increased phosphorylation of AKT1 protein] (PMID 36193556)
- thymoquinone inhibits the reaction [Benzo(a)pyrene results in increased phosphorylation of AKT2 protein] (PMID 36193556)
- thymoquinone inhibits the reaction [Benzo(a)pyrene results in increased expression of BAX protein] (PMID 36193556)
- thymoquinone inhibits the reaction [Benzo(a)pyrene results in decreased expression of BCL2 protein] (PMID 36193556)
- thymoquinone inhibits the reaction [Bleomycin results in decreased expression of BCL2L1 mRNA] (PMID 34818114)
- Doxorubicin promotes the reaction [thymoquinone results in decreased expression of BIRC5 protein] (PMID 34605108)
- thymoquinone promotes the reaction [Doxorubicin results in decreased expression of BIRC5 protein] (PMID 34605108)
- Doxorubicin promotes the reaction [thymoquinone results in increased activity of CASP3 protein] (PMID 34605108)
- thymoquinone inhibits the reaction [Benzo(a)pyrene results in decreased expression of CASP3 protein] (PMID 36193556)
- thymoquinone promotes the reaction [Doxorubicin results in increased activity of CASP3 protein] (PMID 34605108)
- Doxorubicin promotes the reaction [thymoquinone results in increased activity of CASP9 protein] (PMID 34605108)
- thymoquinone promotes the reaction [Doxorubicin results in increased activity of CASP9 protein] (PMID 34605108)
- thymoquinone inhibits the reaction [Benzo(a)pyrene results in decreased activity of CAT protein] (PMID 36193556)
- Doxorubicin promotes the reaction [thymoquinone results in decreased expression of CCND1 protein] (PMID 34605108)
- thymoquinone inhibits the reaction [Benzo(a)pyrene results in increased expression of CCND1 protein] (PMID 36193556)
- thymoquinone inhibits the reaction [Doxorubicin results in increased expression of CCND1 protein] (PMID 34605108)
- Doxorubicin promotes the reaction [thymoquinone results in decreased expression of CEACAM20 protein] (PMID 34605108)
- thymoquinone promotes the reaction [Doxorubicin results in decreased expression of CEACAM20 protein] (PMID 34605108)
- thymoquinone inhibits the reaction [Ethanol results in increased expression of COL1A1 protein] (PMID 27688165)
- thymoquinone inhibits the reaction [Paraquat results in increased expression of COL1A1 mRNA] (PMID 27375216)
- thymoquinone inhibits the reaction [Thioacetamide results in increased expression of COL1A1 mRNA] (PMID 31935363)
- thymoquinone inhibits the reaction [Paraquat results in increased expression of COL4A1 mRNA] (PMID 27375216)
- thymoquinone inhibits the reaction [Benzo(a)pyrene results in decreased expression of CYCS protein] (PMID 36193556)
- thymoquinone inhibits the reaction [Benzo(a)pyrene results in increased activity of CYP1A1 protein] (PMID 36193556)
- thymoquinone inhibits the reaction [Bleomycin results in increased expression of FSHB protein] (PMID 34818114)
- thymoquinone inhibits the reaction [Benzo(a)pyrene results in increased activity of GGT1 protein] (PMID 36193556)
- thymoquinone inhibits the reaction [Benzo(a)pyrene results in decreased activity of GPX1 protein] (PMID 36193556)
- Doxorubicin promotes the reaction [thymoquinone results in decreased expression of IL6 protein] (PMID 34605108)
- Doxorubicin promotes the reaction [thymoquinone results in decreased expression of IL6R mRNA] (PMID 34605108)
- Doxorubicin promotes the reaction [thymoquinone results in decreased phosphorylation of JAK2 protein] (PMID 34605108)
- thymoquinone inhibits the reaction [Doxorubicin results in increased phosphorylation of JAK2 protein] (PMID 34605108)
- thymoquinone inhibits the reaction [Bleomycin results in increased expression of LHB protein] (PMID 34818114)
- thymoquinone inhibits the reaction [Benzo(a)pyrene results in increased expression of PCNA protein] (PMID 36193556)
- thymoquinone inhibits the reaction [Benzo(a)pyrene results in decreased expression of PTEN protein] (PMID 36193556)
- thymoquinone inhibits the reaction [Ethanol results in decreased expression of SIRT1 protein] (PMID 27688165)
- thymoquinone inhibits the reaction [Benzo(a)pyrene results in decreased activity of SOD1 protein] (PMID 36193556)
- Doxorubicin promotes the reaction [thymoquinone results in decreased phosphorylation of SRC protein] (PMID 34605108)
- thymoquinone inhibits the reaction [Doxorubicin results in increased phosphorylation of SRC protein] (PMID 34605108)
- Doxorubicin promotes the reaction [thymoquinone results in decreased phosphorylation of STAT3 protein] (PMID 34605108)
- thymoquinone inhibits the reaction [Doxorubicin results in increased phosphorylation of STAT3 protein] (PMID 34605108)
- thymoquinone inhibits the reaction [Ethanol results in decreased expression of STK11 protein] (PMID 27688165)
- thymoquinone inhibits the reaction [Ethanol results in decreased expression of STK11 protein modified form] (PMID 27688165)
- thymoquinone inhibits the reaction [Paraquat results in increased expression of TGFB1 mRNA] (PMID 27375216)
- thymoquinone inhibits the reaction [Thioacetamide results in increased expression of TIMP1 mRNA] (PMID 31935363)
- thymoquinone inhibits the reaction [Thioacetamide results in increased expression of TIMP1 protein] (PMID 31935363)
- thymoquinone inhibits the reaction [Benzo(a)pyrene results in decreased expression of TP53 protein] (PMID 36193556)
- Doxorubicin promotes the reaction [thymoquinone results in decreased expression of VEGFA protein] (PMID 34605108)
- thymoquinone inhibits the reaction [Doxorubicin results in increased expression of VEGFA protein] (PMID 34605108)

Effects on cell and tissue processes:
- thymoquinone inhibits the reaction [Benzo(a)pyrene results in decreased apoptotic process], in Lung (PMID 36193556)
- thymoquinone affects cell population proliferation, in Bone Marrow, Mesenchymal Stem Cells, Cells, Cultured (PMID 31812774)
- thymoquinone affects the reaction [Bleomycin results in decreased cellular metabolic process], in Semen, Spermatocytes (PMID 34818114)
- thymoquinone results in decreased cellular metabolic process, in Bone Marrow, Mesenchymal Stem Cells, Cells, Cultured (PMID 31812774)
- thymoquinone inhibits the reaction [Paraquat results in increased collagen biosynthetic process], in Lung (PMID 27375216)
- thymoquinone inhibits the reaction [Paraquat results in increased leukocyte migration involved in inflammatory response], in Lung (PMID 27375216)
- thymoquinone inhibits the reaction [Paraquat results in increased lipid catabolic process], in Lung (PMID 27375216)
- thymoquinone affects the reaction [[Bleomycin results in increased lipid oxidation] which results in increased abundance of Malondialdehyde], in Testis (PMID 34818114)
- thymoquinone inhibits the reaction [Thioacetamide results in increased lipid oxidation], in Liver (PMID 31935363)
- thymoquinone inhibits the reaction [[Thioacetamide results in increased lipid oxidation] which results in increased abundance of Malondialdehyde], in Liver (PMID 31935363)
- thymoquinone inhibits the reaction [Benzo(a)pyrene results in increased membrane lipid catabolic process], in Lung (PMID 36193556)
- thymoquinone inhibits the reaction [Benzo(a)pyrene results in increased membrane lipid catabolic process], in Liver (PMID 36193556)
- thymoquinone inhibits the reaction [Bleomycin results in increased necrotic cell death], in Seminiferous Tubules (PMID 34818114)
- thymoquinone inhibits the reaction [Ethanol results in increased negative regulation of protein serine/threonine kinase activity], in Liver (PMID 27688165)
- thymoquinone inhibits the reaction [Thioacetamide results in increased positive regulation of collagen biosynthetic process], in Liver (PMID 31935363)
- thymoquinone affects the reaction [Bleomycin results in decreased spermatogenesis], in Semen, Spermatocytes (PMID 34818114)
- thymoquinone inhibits the reaction [Bleomycin results in decreased spermatogenesis], in Spermatocytes (PMID 34818114)
- thymoquinone inhibits the reaction [Bleomycin results in decreased spermatogenesis], in Seminiferous Tubules, Spermatogonia (PMID 34818114)
- thymoquinone inhibits the reaction [Bleomycin results in decreased spermatogenesis], in Seminiferous Tubules, Spermatocytes (PMID 34818114)
- thymoquinone inhibits the reaction [Bleomycin results in decreased spermatogenesis], in Seminiferous Tubules, Spermatids (PMID 34818114)
- thymoquinone inhibits the reaction [Bleomycin results in decreased spermatogenesis], in Seminiferous Tubules, Sertoli Cells (PMID 34818114)
- thymoquinone affects the reaction [Bleomycin results in decreased sperm motility], in Epididymis, Spermatocytes (PMID 34818114)
- thymoquinone inhibits the reaction [Paraquat results in decreased superoxide dismutase activity], in Lung (PMID 27375216)
- thymoquinone inhibits the reaction [[Bleomycin affects testosterone biosynthetic process] which results in decreased abundance of Testosterone], in Serum (PMID 34818114)
- thymoquinone inhibits the reaction [Ethanol results in decreased triglyceride homeostasis], in Serum (PMID 27688165)
- thymoquinone inhibits the reaction [[Ethanol results in decreased triglyceride homeostasis] which results in increased abundance of Triglycerides], in Serum (PMID 27688165)
- thymoquinone affects wound healing, spreading of cells, in Bone Marrow, Mesenchymal Stem Cells, Cells, Cultured (PMID 31812774)
